BATF2 (Homo sapiens): relations recorded in Comparative Toxicogenomics Database
Gene-to-gene relations here were derived automatically, often by joining two papers through a shared chemical. They need not mean that one gene acts on the other.

BATF2 has its expression controlled by PPARA [PMID 19710929].
BATF2 is affected by N(alpha)-methyl-L-tryptophan [PMID 31054353]; S-(1,2-dichlorovinyl)-L-cysteine [PMID 35811015]; aflatoxin B1 [PMID 27153756]; aldehyde [PMID 25014914]; all-trans-retinoic acid [PMID 23724009, 33167477]; butanal [PMID 26079696]; copper(II) sulfate [PMID 19549813]; dicrotophos [PMID 28302478]; doxorubicin [PMID 29803840]; iron dichloride [PMID 35984750]; lipopolysaccharide [PMID 35811015]; nickel atom [PMID 24768652, 25583101]; paracetamol [PMID 29067470]; pentanal [PMID 26079696]; pirinixic acid [PMID 19710929]; propanal [PMID 26079696]; silicon dioxide [PMID 25895662]; valproic acid [PMID 29154799].